Regulon: L20_leader regulon
Species: Clostridium nexile DSM 1787
Database: RegPrecise 3
Biological process: Ribosome biogenesis
Regulator family: RF00558
Regulog: L20_leader - Clostridiaceae
Regulator type: RNA regulatory element
Size: 3 genes in 1 operons
Method: comparative genomics reconstruction; positions are relative to the first gene's start codon

Regulated operons:
Operon infC-rpmI-rplT
  Element: AAAAAGAAAGCAGAG... at -210 (score 31.1)
  infC (CLONEX_02671): Translation initiation factor 3
  rpmI (CLONEX_02670): LSU ribosomal protein L35p
  rplT (CLONEX_02669): LSU ribosomal protein L20p
